Slc18a3+Chat
Organism: Mus musculus

Receptors in cell-cell communication lists:
- Chrm1 (Muscarinic acetylcholine receptor M1): listed by CellChatDB v2; Ach signalling; non-protein signaling; PMID 33674322, 25176177
- Chrm2 (Muscarinic acetylcholine receptor M2): listed by CellChatDB v2; Ach signalling; non-protein signaling; PMID 33674322, 25176177
- Chrm3 (Muscarinic acetylcholine receptor M3): listed by CellChatDB v2; Ach signalling; non-protein signaling; PMID 33674322, 25176177
- Chrm4 (Muscarinic acetylcholine receptor M4): listed by CellChatDB v2; Ach signalling; non-protein signaling; PMID 33674322, 25176177
- Chrm5 (Muscarinic acetylcholine receptor M5): listed by CellChatDB v2; Ach signalling; non-protein signaling; PMID 33674322, 25176177
- Chrna1+Chrnb1+Chrnd: listed by CellChatDB v2; Ach signalling; non-protein signaling; PMID 33674322
- Chrna3+Chrnb4: listed by CellChatDB v2; Ach signalling; non-protein signaling; PMID 33674322
- Chrna4+Chrnb2: listed by CellChatDB v2; Ach signalling; non-protein signaling; PMID 33674322
- Chrna7 (Neuronal acetylcholine receptor subunit alpha-7): listed by CellChatDB v2; Ach signalling; non-protein signaling; PMID 33674322